# carbon-disulfide hydrogen-sulfide-lyase (carbonyl-sulfide-forming)
KEGG reaction R10534

[Equation]
Carbon disulfide + H2O <=> Carbonyl sulfide + Hydrogen sulfide

[Compounds]
* H2O (C00001, H2O)
* Hydrogen sulfide (C00283, H2S)
* Carbonyl sulfide (C07331, COS)
* Carbon disulfide (C19033, CS2)

[Substrate-product pairs]
* Carbonyl sulfide / Carbon disulfide (RC03190)
* Hydrogen sulfide / Carbon disulfide (RC03191)

[Enzymes]
* 4.4.1.28 L-cysteine desulfidase (EC 3.13.1.5)

[Orthologs]
* carbon disulfide hydrolase (csh, K20499)

[Comment]
* the first step of two-step reaction (see R10538, R10534+R10535)

[Cross-references]
* RHEA: 38150
